2-methyl-3-butenoyl-CoA (cpd35569) in ModelSEED biochemistry

formula C26H38N7O17P3S, charge -4, mass 845.604; SMILES C=CC(C)C(=O)SCCNC(=O)CCNC(=O)[C@H](O)C(C)(C)COP(=O)([O-])OP(=O)([O-])OC[C@H]1O[C@@H](n2cnc3c(N)ncnc32)[C@H](O)[C@@H]1OP(=O)([O-])[O-]; InChIKey UAZZEQYXDRQHBP-XGXNYEOVSA-J

MetaCyc CPD-19033

Formed in:
- ATP + CoA + Donor-H2 + 2-(glutathion-S-yl)-2-methylbut-3-enoate <=> ADP + Phosphate + GSH + Acceptor + 2-methyl-3-butenoyl-CoA (rxn41450)
- 2-Methylbutyryl-CoA + Acceptor <=> Donor-H2 + 2-methyl-3-butenoyl-CoA (rxn43175)